PAPOLG: pathway-derived functional interactions
Reactome functional interaction network. Organism: Homo sapiens.

- PAPOLG is functionally linked, without direction, to [same complex, shared input] C1D, DIS3, EXOSC1, EXOSC10, EXOSC2, EXOSC3, EXOSC4, EXOSC5, EXOSC6, EXOSC7, EXOSC8, EXOSC9, MPHOSPH6, MTREX, NCBP1, NCBP2, PABPN1, RBM26, RBM27, SRRT, YTHDC1, YTHDC2, ZC3H3, ZFC3H1.